Regulated entity: DSP
Type: protein
Organism: Homo sapiens
Identifier: P15924
Protein name: Desmoplakin

Curated causal relations that act on it:
- PKP2 (Plakophilin-2) stabilizes DSP by binding.
  Evidence (PMID 22781308; Mus musculus, HL-1 cell): In contrast to the proper membrane localization of PKP2 and DSP after cotransfection of both WT proteins, mutant PKP2 C796R protein was not able to interact with FLAG-DSP to enable assembly at the junctional plaque, indicating the requirement of functional PKP2 for DSP integration into the desmosome.
- PRKACA (cAMP-dependent protein kinase catalytic subunit alpha) down-regulates the activity of DSP by phosphorylation at Ser2849 (RSGSRRGsFDATGNS).
  Evidence (PMID 7525582; Homo sapiens, HeLa cell): HeLa cells treated with forskolin indicated that stimulation of protein kinase A in transfected cells could decrease the interaction of DP.AN.SerC23 with keratin IF networks. phosphorylation of Ser-C23 could destabilize interactions that occur either directly through this 20 residue sequence or that are dependent on its correct conformation